The Uncharacterized Lokiarchaeal 6 TMS Protein (ULok6P) Family (TC 9.B.348)
============================================================

Transporter Classification Database family. Class 9: Incompletely Characterized Transport Systems; subclass 9.B: Putative transport proteins.

The Uncharacterized Lokiarchaeal 6 TMS Protein (ULok6P) Family

This family consists of proteins usually with 6 TMSs in which the first 3 TMSs may be more separated from each other by longer loops than are the last three TMSs. These proteins are larger with N- and/or C-terminal hydrophobic domains.